Protective effects of OxPLs against acute lung injury and endothelial barrier dysfunction
Generation and Biological Activities of Oxidized Phospholipids. Valery N. Bochkov, et al. Antioxid Redox Signal. 2010 Apr 15;12(8):1009-1059. PMC3121779, F15

Protective effects of OxPLs against acute lung injury and endothelial barrier dysfunction. PL oxidation products such as OxPAPC can inhibit lung damage in acute bacterial inflammation due to their ability to inhibit activation of TLRs 2 and 4. Furthermore, PL-esterified isoprostanes activate tyrosine kinase SRC and PI3K-AKT signaling, leading to recruitment of RAC/CDC42 specific nucleotide exchange factors TIAM1 and βPIX, stimulation of RAC and CDC42 GTPases and their effectors involved in activation of peripheral actin polymerization (cortactin, p21ARC, ARP2/3, N-WASP, cofilin), focal adhesion remodeling (FAK, paxillin) and enhancement of adherens junctions (β-catenin). These cytoskeletal changes are critical for enhancement of vascular endothelial barrier properties. Finally, OxPAPC and other classes of OxPLs protect against vascular hyperpermeability caused by edemagenic, inflammatory factors, and pathologic lung overdistension. This protection involves inhibition of RHO GTPase-dependent pathway of endothelial contraction and monolayer barrier disruption via activation of RAC-dependent mechanisms triggered by OxPLs.

Possible Homo sapiens genes, matched automatically to the figure's text: LBP, CD14, PBK, CDC42, RHO, CTNNB1
